Organism: Homo sapiens

Subunits
Transcription initiation factor TFIID subunit 1 (TAF1, UniProt P21675), EC 2.3.1.48; 2.7.11.1. Largest component and core scaffold of the TFIID basal transcription factor complex. Contains novel N- and C-terminal Ser/Thr kinase domains which can autophosphorylate or transphosphorylate other transcription factors. Phosphorylates TP53 on 'Thr-55' which leads to MDM2-mediated degradation of TP53. Phosphorylates GTF2A1 and GTF2F1 on Ser residues. Possesses DNA- binding activity. Essential for progression of the G1 phase of the cell cycle
Transcription initiation factor TFIID subunit 10 (TAF10, UniProt Q12962). TAFs are components of the transcription factor IID (TFIID) complex, PCAF histone acetylase complex and TBP-free TAFII complex (TFTC). TIIFD is a multimeric protein complex that plays a central role in mediating promoter responses to various activators and repressors.
Transcription initiation factor TFIID subunit 11 (TAF11, UniProt Q15544). Core TAFII present in both of the previously described TFIID species which either lack or contain TAFII30 (TFIID alpha and TFIID beta respectively).
Transcription initiation factor TFIID subunit 12 (TAF12, UniProt Q16514). TAFs are components of the transcription factor IID (TFIID) complex, PCAF histone acetylase complex and TBP-free TAFII complex (TFTC). TAFs components-TIIFD are essential for mediating regulation of RNA polymerase transcription.
Transcription initiation factor TFIID subunit 13 (TAF13, UniProt Q15543). TFIID beta-specific TAFII.
Transcription initiation factor TFIID subunit 4 (TAF4, UniProt O00268). Makes part of TFIID is a multimeric protein complex that plays a central role in mediating promoter responses to various activators and repressors. Potentiates transcriptional activation by the AF-2S of the retinoic acid, vitamin D3 and thyroid hormone
Transcription initiation factor TFIID subunit 5 (TAF5, UniProt Q15542). TAFs are components of the transcription factor IID (TFIID) complex, PCAF histone acetylase complex and TBP-free TAFII complex (TFTC). TAFs components-TIIFD are essential for mediating regulation of RNA polymerase transcription. TAF5/TAFII100 interacts strongly with the histone H4-related TAF6/TAFII80 and the histone H3-related TAF9/TAFII31, as well as a stable complex comprised of both TAF5/TAFII80 and TAF6/TAFII31. Apparently weaker interactions of TAF5/TAFII100 with TBP, TAF1/TAFII250, TAF11/TAFII28, and TAF12/TAFII20, but not TAF7/TAFII55, also have been observed.
Transcription initiation factor TFIID subunit 6 (TAF6, UniProt P49848). TAFs are components of the transcription factor IID (TFIID) complex, PCAF histone acetylase complex and TBP-free TAFII complex (TFTC). TIIFD is multimeric protein complex that plays a central role in mediating promoter responses to various activators and repressors.
Transcription initiation factor TFIID subunit 7 (TAF7, UniProt Q15545). Functions as a component of the DNA-binding general transcription factor complex TFIID, a multimeric protein complex that plays a central role in mediating promoter responses to various activators and repressors. Present in both of the previously described TFIID species which either lack or contain TAFII30 (TFIID alpha and TFIID beta respectively).
Transcription initiation factor TFIID subunit 9 (TAF9, UniProt Q16594). Essential for cell viability. TAF9 and TAF9B are involved in transcriptional activation as well as repression of distinct but overlapping sets of genes. May have a role in gene regulation associated with apoptosis. TAFs are components of the transcription factor IID (TFIID) complex, the TBP-free TAFII complex (TFTC), the PCAF histone acetylase complex and the STAGA transcription coactivator-HAT complex. TFIID or TFTC are essential for the regulation of RNA polymerase II-mediated transcription.
TATA-box-binding protein (TBP, UniProt P20226). General transcription factor that functions at the core of the DNA-binding multiprotein factor TFIID. Binding of TFIID to the TATA box is the initial transcriptional step of the pre-initiation complex (PIC), playing a role in the activation of eukaryotic genes transcribed by RNA polymerase II. Component of the transcription factor SL1/TIF-IB complex, which is involved in the assembly of the PIC (preinitiation complex) during RNA polymerase I-dependent transcription. The rate of PIC formation probably is primarily dependent on the rate of association of SL1 with the rDNA promoter. SL1 is involved in stabilization of nucleolar transcription factor 1/UBTF on rDNA.

Enzyme or complex: TFIID complex 2